NPR2 (Homo sapiens): relations recorded in HumanCyc
These relations were computed from reaction records, so a cited paper may support only one of the underlying steps.

NPR2 catalyses a step that follows the step catalysed by NME1 [PMID 9924799]; NME2 [PMID 9924799]; NME2P1; NME3; NME4 [PMID 9098850]; NME5; NME6; NME7.
NPR2 catalyses a step that precedes the step catalysed by PDE10A; PDE11A; PDE6A; PDE6C; PDE9A.
NPR2 controls consumption of GTP(4-).
NPR2 controls production of 3',5'-cyclic GMP(1-).